Ligand: MYO1D
Organism: Homo sapiens
Protein name: Unconventional myosin-Id

Receptors in cell-cell communication lists:
- EGFR (Epidermal growth factor receptor): listed by Cellinker (via LIANA)